hsa-miR-4695-3p
Mus musculus, miRTarBase

Content: experimentally tested microRNA to target interactions; genes are those of the organism named

Weak evidence from HITS-CLIP聽, PMID 24038734 (3):
- Ang (angiogenin, ribonuclease, RNase A family, 5)
- Entpd4 (ectonucleoside triphosphate diphosphohydrolase 4)
- Fbxo6 (F-box protein 6)
